MNXR187022: pentalenic acid synthase

Reaction: pentalenate (MNXM1108026) + 2 Oxidized-ferredoxins (MNXM588581) + H2O (WATER) = 2 H(+) (MNXM1) + 2 Reduced-ferredoxins (MNXM681091) + O2 (MNXM735438) + 1-deoxypentalenate (MNXM7995)
Mass and charge balanced.
EC numbers: 1.14.15.11 (pentalenic acid synthase)

The same reaction in each source database:
- ModelSEED rxn46700: O2 + 2 H+ + 1-deoxypentalenate + 2 Reduced-ferredoxins = H2O + pentalenate + 2 Oxidized-ferredoxins
